# Methylcobalamin + Cytidine 5'-{[hydroxy(2-hydroxyethyl)phosphonoyl]phosphate} + S-Adenosyl-L-methionine <=> Vitamin B12 + Cytidine 5'-({hydroxy[(S)-2-hydroxypropyl]phosphonoyl}phosphate) + 5'-Deoxyadenosine + L-Methionine
KEGG reaction R13410

## Equation
Methylcobalamin + Cytidine 5'-{[hydroxy(2-hydroxyethyl)phosphonoyl]phosphate} + S-Adenosyl-L-methionine <=> Vitamin B12 + Cytidine 5'-({hydroxy[(S)-2-hydroxypropyl]phosphonoyl}phosphate) + 5'-Deoxyadenosine + L-Methionine

## Compounds
  S-Adenosyl-L-methionine (C00019, C15H22N6O5S)
  L-Methionine (C00073, C5H11NO2S)
  5'-Deoxyadenosine (C05198, C10H13N5O3)
  Vitamin B12 (C05776, C62H88CoN13O14PR)
  Methylcobalamin (C06453, C63H91CoN13O14P)
  Cytidine 5'-{[hydroxy(2-hydroxyethyl)phosphonoyl]phosphate} (C22216, C11H19N3O11P2)
  Cytidine 5'-({hydroxy[(S)-2-hydroxypropyl]phosphonoyl}phosphate) (C22217, C12H21N3O11P2)

## Enzymes
  cytidylyl-2-hydroxyethylphosphonate methyltransferase (EC 2.1.1.308)

## Comment
  the second step of three-step reaction (see R12497, R13182+R13410+R13183)
